MAN1C1
Organism: Homo sapiens
Identifier: Q9NR34
Protein name: Mannosyl-oligosaccharide 1,2-alpha-mannosidase IC

Regulation collected from pathway and interaction resources:
- AR (Androgen receptor) regulates transcription of MAN1C1 [HTRIdb; PMID 20610535]
- ESR2 (Estrogen receptor beta) regulates transcription of MAN1C1 [PAZAR; PMID 21235772]
- FOXP3 (Forkhead box protein P3) regulates transcription of MAN1C1 [HTRIdb; PMID 20554955]
- Binding partners, no direction known: SMAD9 [HPRD, SPIKE; PMID 15231748]

Intercellular roles and location: intracellular, transmembrane, transmembrane predicted